MNXR173976: disulfide reductase

Reaction: NAD(P) (MNXM137) + Protein-Dithiols (MNXM680849) = NAD(P)H (MNXM162231) + Protein-Disulfides (MNXM680848)
Not balanced or not checked.
Compounds:
- NAD(P) (MNXM137; metacycM:NAD-P-OR-NOP), C21H25N7O14P2*, charge -1, SMILES [*]O[C@@H]1[C@H](O)[C@@H](COP(=O)([O-])OP(=O)([O-])OC[C@H]2O[C@@H]([N+]3=CC=CC(C(N)=O)=C3)[C@H](O)[C@@H]2O)O[C@H]1N1C=NC2=C(N)N=CN=C21
- Protein-Dithiols (MNXM680849; seedM:cpd27931), C10H14N4O4S2*4, charge 0, SMILES [*][NH2+][C@@H](C[S-])C(=O)N[C@@H]([*])C(=O)N[C@@H]([*])C(=O)N[C@@H](CS)C([*])=O
- NAD(P)H (MNXM162231; metacycM:NADH-P-OR-NOP), C21H26N7O14P2*, charge -2, SMILES [*]O[C@@H]1[C@H](O)[C@@H](COP(=O)([O-])OP(=O)([O-])OC[C@H]2O[C@@H](N3C=CCC(C(N)=O)=C3)[C@H](O)[C@@H]2O)O[C@H]1N1C=NC2=C1N=CN=C2N
- Protein-Disulfides (MNXM680848; seedM:cpd27930), C10H13N4O4S2*4, charge 1, SMILES [*][NH2+][C@H]1CSSC[C@@H](C([*])=O)NC(=O)[C@H]([*])NC(=O)[C@H]([*])NC1=O
EC numbers: 1.8.1.8 (protein-disulfide reductase)

The same reaction in each source database:
- ModelSEED rxn17257 (disulfide reductase; 1.6.4.4-RXN.c; NAD(P)H2:protein-disulfide oxidoreductase; insulin-glutathione transhydrogenase; protein disulphide reductase; protein-disulfide reductase; protein-dithiol:NAD(P)+ oxidoreductase): NAD-P-OR-NOP + Protein-Dithiols = H+ + NADH-P-OR-NOP + Protein-Disulfides
